Alternative functions of core cell cycle regulators in neuronal migration, neuronal maturation, and synaptic plasticity
Alternative functions of core cell cycle regulators in neuronal migration, neuronal maturation, and synaptic plasticity. Christopher L. Frank, et al. Neuron. ;62(3):312-326. PMC2757047, F3

The Cip/Kip family of CKIs regulate the actin cytoskeleton during neuronal migration by inhibiting the Rho signaling pathway. While p27Kip1 and p57Kip2 are important for neuronal migration, a role for p21Cip1 has not been reported. Cdk5 regulates the stability of p27Kip1, which in turn promotes cofilin phosphorylation. Whether p57Kip2 and p21Cip1 promote neuronal migration through a similar mechanism remains unclear. In the nucleus, Rb, and possibly E2F3, is essential for the expression of genes implicated in neuronal migration.

Text mining of the figure suggests these Homo sapiens genes: CDK5, SEMA3D, CCK, APOE, VLDLR, TWIST1
